microRNA 215
KEGG ortholog K17167
Symbol: MIR215

## Pathways
- MicroRNAs in cancer (map05206)

## Functional classification
- KEGG Orthology (KO) > Brite Hierarchies > Protein families: signaling and cellular processes > Exosome
- KEGG Orthology (KO) > Brite Hierarchies > RNA family > Non-coding RNAs
- Exosome > Exosomal RNA > Exosomal RNA of hepatic cancer cells
- Non-coding RNAs > Other eukaryotic RNA > Micro RNA

## Genes in model organisms
- Homo sapiens (human): MIR215
- Mus musculus (house mouse): Mir215
- Rattus norvegicus (rat): Mir215

## References
- Mu J et al. Functional implications of microRNA-215 in TGF-beta1-induced phenotypic transition of mesangial cells by targeting CTNNBIP1. PLoS One 8:e58622 (2013) PMID:23554908
